EC 6.3.1.6: glutamate--ethylamine ligase

Reaction catalysed:
- ethylamine + L-glutamate + ATP = N(5)-ethyl-L-glutamine + ADP + phosphate + H(+)
Other names: N(5)-ethyl-L-glutamine synthetase; theanine synthetase
Class: Ligases (EC 6.-.-.-) > Forming carbon-nitrogen bonds (EC 6.3.-.-) > Acid--ammonia (or amine) ligases (amide synthases) (EC 6.3.1.-)
Rhea reactions: ethylamine + L-glutamate + ATP = N(5)-ethyl-L-glutamine + ADP + phosphate + H(+) (RHEA:20525)
Cofactors recorded on its proteins: Mg(2+) (1)

Swiss-Prot proteins (1 in 1 organisms):
- Methylovorus mays: A9ZPH9
